Ion-selective Crown-ether Crystal Pore (IS-CE-P) Family (TC 1.D.184)

Transporter Classification Database family. Class 1: Channels/Pores; subclass 1.D: Non-Ribosomally Synthesized Channels.

Ion-selective Crown-ether Crystal Pore (IS-CE-P) Family

Artificial solid-state ionic devices enable separation technologies. Ye et al. 2021 reported an artificial sodium-selective ionic device, built on synthesized porous crown-ether crystals which consist of densely packed 0.26-nm-wide pores. The Na+ selectivity of the artificial sodium-selective ionic device reached 15 against K + (comparable to the biological counterpart, 523 against Ca2+) which is nearly two orders of magnitude higher than the biological one, and 1128 against Mg2 + . The selectivity may arise from the size effect and molecular recognition effect.

Crown ethers (CEs) are widely studied in the area of artificial ion channels owing to their intrinsic host-guest interaction with different kinds of organic and inorganic ions. Other advantages such as lower price, chemical stability, and easier modification also make CEs a research hotspot in the field of synthetic transmembrane nanopores. Numerous CE-based membrane-active synthetic ion channels have been designed and fabricated in the past, but progress of CEs-based synthetic ion transporters has been reviewed, including their design principles, functional mechanisms, controllable properties, and biomedical applications (He et al. 2023).

Xin et al. 2025 have synthesized bis (cholesterol-dibenzo-18-crown-6-ether)-pillar[5]arene compound 1 through a click reaction. It could spontaneously insert into lipid bilayers to form an ion channel due to the membrane anchor cholesterol group. It shows significant transport activity of K+ over Na+, with a permeability ratio of K+/Na+ equal to 4.58. Compound 1 two crown ether modules act as selective filters similar to natural K+ channels, which are determined to 1 : 2 binding stoichiometry to K+ by Job's plot and NMR titration. This structurally unambiguously unimolecule artificial channel provides ideas for constructing highly K+/Na+ selective molecular filters.